Text mining of the figure suggests these Homo sapiens genes: HLA-C, IL1B, CCR5, CXCR4, CD4, NLRP3

Caption: Model for signaling in HIV-1-mediated inflammation. (A) Table summarizing observations from drug activity across PBMC and tonsil models. Arrows indicate relative magnitudes of the effects of inhibition in each of the models depicted. (B) NF449 inhibits HIV-1 productive infection and downstream signaling of the NLRP3 inflammasome. This pathway is activated in concert with TLR4 receptor activation, which can drive caspase-1 to cleave pro-IL-1β to mature IL-1β. Mature IL-1β can be secreted or induce pyroptosis in CD4+ T cells. This signaling can also activate NF-κB-dependent transcriptional regulation of IL-10. Inhibition of this mechanism by NF449 may explain enhanced cell survival in tonsil cells. A438079, in contrast, may act directly on P2X7 to inhibit receptor signaling that is required for HIV-1 entry. P2X7 inhibition results in the inability to activate the NLRP3 inflammasome and pyroptosis in tonsil cells, which does not occur in PBMCs. Therefore, A438079 depends on intact inflammasome signaling to exert inhibition on HIV-1 productive infection. (Printed with permission from Mount Sinai Health System.)
Paper: P2X Antagonists Inhibit HIV-1 Productive Infection and Inflammatory Cytokines Interleukin-10 (IL-10) and IL-1β in a Human Tonsil Explant Model. Alexandra Y. Soare, et al. J Virol. 2019 Jan 1;93(1):e01186-18. PMC6288349, F7
Pathway figure: Signaling in HIV-1-mediated inflammation
